# C1d-C5a:C6a+N1a+*-*+*+O5a:R+R-R+R
KEGG reaction class RC01009 (atom-type changes at the reaction centre, the different atoms and the matched atoms)

## Substrate-product pairs
* Dialkyl ketone / 2,2-Dialkylglycine

## Reactions
* 2,2-Dialkylglycine + Pyruvate <=> Dialkyl ketone + CO2 + L-Alanine (R03854)
